PSG1 (SGD:S000001560)
Organism: Saccharomyces cerevisiae S288C
Type: Gene Ontology causal activity model

Annotated activities:
- PSG1 has no recorded molecular function [GO_REF:0000015]
- PSG1 acts in protein targeting (input PMA1) [PMID 28727280]
- PSG1 acts in protein maturation (input PMA1) [PMID 28727280]
Other statements:
- PSG1 (located in Golgi apparatus) [PMID 28727280]
- PSG1 (located in endoplasmic reticulum) [PMID 26928762]